Reaction: L-methionine S-oxide (MNXM1364200) + H2O (WATER) = H2O2 (MNXM732620) + L-methionine (MNXM738804)
Mass and charge balanced.
Compounds:
- L-methionine S-oxide (MNXM1364200; chebi:17016), C5H11NO3S, charge 0, SMILES CS(=O)CC[C@H](N)C(=O)O
- H2O (WATER; mnx:WATER), H2O, charge 0, SMILES [H]O[H]
- H2O2 (MNXM732620; chebi:16240), H2O2, charge 0, SMILES [H]OO[H]
- L-methionine (MNXM738804; chebi:57844), C5H11NO2S, charge 0, SMILES CSCC[C@H]([NH3+])C(=O)[O-]

The same reaction in each source database:
- BiGG: H2O H2O + L Methionine S oxide C5H11NO3S = Hydrogen peroxide + L-Methionine
- MetaCyc: L-methionine + hydrogen peroxide => L-methionine S-oxide + H2O
- ModelSEED: H2O2 + L-Methionine = H2O + L-Methionine Sulfoxide
- ModelSEED: H2O2 + L-Methionine = H2O + L-Methionine S-oxide
- ModelSEED: H2O2 + L-Methionine = H2O + L-Methionine-sulfoxides

Names: L methionine S oxide reductase H2O2; methionine oxidation (spontaneous); METOX1s; L-methionine S-oxide reductase (H2O2); METSR-S2; RXN0-6721.c

Source identifiers: BiGG METSR_S2, MetaCyc RXN0-6721, ModelSEED rxn08912, ModelSEED rxn09942, ModelSEED rxn28786
MetaNetX MNXR189722
